Caption: Model of the effect of CpxR-P on rovA and inv expression. Activated CpxA acts as a kinase phosphorylating CpxR (+P). CpxR-P can then bind directly to rovA and inv control regions to ultimately repress transcription (line with a horizontal bar). When homeostasis is achieved, CpxR-P is quenched by the intrinsic phosphatase activity of CpxA (−P). This relieves the repression, allowing the production of an elevated level of RovA that, in turn, activates its own synthesis, as well as that of invasin (line with arrows). However, in the absence of CpxA, CpxR-P levels will remain high, forcing continued repression of inv and rovA transcription. This may even be further amplified by the CpxA-independent phosphorylation of CpxR via second-messenger phosphodonors such as acetyl phosphate (acetyl∼P) (indicated by a question mark). Cpx system activation also diminishes efficient T3S by yersiniae by an undisclosed mechanism (dotted line) (). Additionally, the production of surface-located organelles can affect the activity of other similarly located virulence determinants, but such a connection between invasin and Ysc-Yop T3S remains unexplored (also indicated by a question mark).
Paper: Influence of the Cpx Extracytoplasmic-Stress-Responsive Pathway on Yersinia sp.-Eukaryotic Cell Contact  . Katrin E. Carlsson, et al. Infect Immun. 2007 Sep;75(9):4386-4399. PMC1951158, F8
Pathway figure: Model of the effect of CpxR-P on rovA and inv expression
